Reaction: 5-Chloro-1,2,4-trihydroxybenzene <-> HCl + 2-Hydroxy-1,4-benzoquinone (SABIO-RK)